Relations of Homo sapiens OR10G8 in Comparative Toxicogenomics Database, through Pathway Commons

OR10G8 is affected by benzo[a]pyrene [PMID 27901495]; tebuconazole [PMID 30458266].